Relations of Homo sapiens GATA5 in Comparative Toxicogenomics Database, through Pathway Commons
This database curates links between chemicals and genes. Its gene-to-gene pairs are inferred by rule, often only because both genes are linked to the same chemical, so the cited papers may not show a direct effect.

GATA5 has its expression controlled by NOG [PMID 27188386]; NR1I2 [PMID 21127053].
GATA5 is affected by 5-aza-2'-deoxycytidine [PMID 23300844]; Aflatoxin B2 alpha [PMID 30157460]; Arsenic [PMID 25304211]; CGP 52608 [PMID 28238834]; Polyamines analog [PMID 17463086, 19934284]; Resveratrol [PMID 23557933]; S-(1,2-dichlorovinyl)-L-cysteine [PMID 35811015]; aflatoxin B1 [PMID 30157460]; benzo[a]pyrene [PMID 27901495, 30157460]; biguanides [PMID 17463086]; bis(2-ethylhexyl) phthalate [PMID 31163220]; bisphenol A [PMID 31601247]; bisphenol F [PMID 31601247]; butanal [PMID 26079696]; cisplatin [PMID 23300844]; cytarabine [PMID 21198554]; diazinon [PMID 22964155]; dorsomorphin [PMID 27188386]; doxorubicin [PMID 24853142, 29803840]; fonofos [PMID 22847954]; fulvestrant [PMID 31601247]; lipopolysaccharide [PMID 35811015]; niclosamide [PMID 36318118]; parathion [PMID 22847954]; propanal [PMID 26079696].
GATA5 is affected by rifampicin [PMID 21127053]; silicon dioxide [PMID 25895662]; sunitinib [PMID 31533062]; terbufos [PMID 22847954]; valproic acid [PMID 24383497, 25979313, 26272509, 27188386, 29154799].
GATA5 is in a complex with RORA.